Cathelicidins
Mus musculus, Comparative Toxicogenomics Database, MeSH D054804

Interactions in context:
- Cathelicidins inhibits the reaction [[Shiga Toxin 2 co-treated with Lipopolysaccharides] results in increased expression of CCL2 mRNA] (PMID 21731756)
- Cathelicidins inhibits the reaction [[Shiga Toxin 2 co-treated with Lipopolysaccharides] results in increased expression of CCL3 mRNA] (PMID 21731756)
- Cathelicidins inhibits the reaction [[Shiga Toxin 2 co-treated with Lipopolysaccharides] results in increased expression of CCL5 mRNA] (PMID 21731756)
- Cathelicidins inhibits the reaction [[Shiga Toxin 2 co-treated with Lipopolysaccharides] results in increased expression of CXCL1 mRNA] (PMID 21731756)
- Cathelicidins inhibits the reaction [[Shiga Toxin 2 co-treated with Lipopolysaccharides] results in increased expression of CXCL2 mRNA] (PMID 21731756)
- Cathelicidins inhibits the reaction [[Shiga Toxin 2 co-treated with Lipopolysaccharides] results in increased expression of IL6 mRNA] (PMID 21731756)
- Cathelicidins inhibits the reaction [[Shiga Toxin 2 co-treated with Lipopolysaccharides] results in increased secretion of IL6 protein] (PMID 21731756)
- Cathelicidins inhibits the reaction [[Shiga Toxin 2 co-treated with Lipopolysaccharides] results in increased expression of SERPINE1 mRNA] (PMID 21731756)
- Cathelicidins inhibits the reaction [[Shiga Toxin 2 co-treated with Lipopolysaccharides] results in increased expression of TNF mRNA] (PMID 21731756)
- Cathelicidins inhibits the reaction [[Shiga Toxin 2 co-treated with Lipopolysaccharides] results in increased expression of VCAM1 mRNA] (PMID 21731756)
